# ModE3 regulon

Organism: Polaromonas sp. JS666
Source: RegPrecise 3
Regulator type: Transcription factor
Regulation mode: repressor (activator)
Size: 10 genes in 2 operons
Method: comparative genomics reconstruction; positions are relative to the first gene's start codon

Regulated operons:
- tupA-tupC-tupB. Site: CTATGCAAACCCATTCATAA at -85 (score 5.8). Genes: tupA (Bpro_1758): Tungstate ABC-type transporter, permease protein; tupC (Bpro_1759): Tungstate ABC-type transporter, ATP-binding protein; tupB (Bpro_1760): Tungstate ABC-type transporter, substrate-binding protein.
- fdoX-fdoG-fdoH-fdoY-fdoI-fdoZ-fdhD. Site: GTATGCAAACCGTTGCATAC at -48 (score 5.8). Genes: fdoX (Bpro_0936): Putative subunit of formate dehydrogenase; fdoG (Bpro_0937): Formate dehydrogenase-O, major subunit (EC 1.2.1.2); fdoH (Bpro_0938): Formate dehydrogenase-O, iron-sulfur subunit (EC 1.2.1.2); fdoY (Bpro_0939): Putative subunit of formate dehydrogenase; fdoI (Bpro_0940): Formate dehydrogenase-O, gamma subunit (EC 1.2.1.2); fdoZ (Bpro_0941): Putative subunit of formate dehydrogenase; fdhD (Bpro_0942): Formate dehydrogenase chain D (EC 1.2.1.2).

Biological process: Tungsten homeostasis
Effector: Tungsten
Regulator family: ModE
Regulator locus tag: Bpro_1757
Regulog: ModE3 - Comamonadaceae
